Compound: Dipropetryn
KEGG compound C19101

Properties:
  Formula: C11H21N5S
  Exact mass: 255.1518
  Mol weight: 255.3829

Classification:
  Pesticides > Obsolete pesticides > Herbicides > Triazine herbicides

Cross-references:
  CAS: 4147-51-7
  PubChem: 124489773
  ChEBI: 82223
